Possible Homo sapiens genes, matched automatically to the figure's text: BDNF, TFRC, GPX4, SLC7A11

Caption: The involvement of BDNF/TrkB/Nrf2/GPX4/SLC7A11 mediated ferroptosis signaling pathway in the antidepressant-like effects of asiaticoside
Paper: Asiaticoside Attenuates Chronic Restraint Stress-Induced Hippocampal CA1 Neuronal Ferroptosis via Activating BDNF/Nrf2/GPX4 Signaling Pathway. An Zhou, et al. Drug Des Devel Ther. 2025;19(NA). PMC11808218, F11
Pathway figure: Asiaticoside Attenuates Chronic Restraint Stress-Induced Hippocampal CA1 Neuronal Ferroptosis via Activating BDNF/Nrf2/GPX4 Signaling Pathway
